A KEGG ortholog group

Functional classification:
* KEGG Orthology (KO) > Brite Hierarchies > Protein families: genetic information processing > Chaperones and folding catalysts
* Enzymes > 5. Isomerases > 5.2  cis-trans-Isomerases > 5.2.1  cis-trans Isomerases (only sub-subclass identified to date) > 5.2.1.8  peptidylprolyl isomerase
* Chaperones and folding catalysts > Protein folding catalysts > Peptidyl prolyl isomerase > FKBP

Name of this ortholog: FK506-binding protein 2
KEGG ortholog K09569
Symbol: FKBP2
EC: 5.2.1.8

Genes in model organisms:
* Homo sapiens (human): FKBP2
* Mus musculus (house mouse): Fkbp2
* Drosophila melanogaster (fruit fly): CG14715
* Caenorhabditis elegans (nematode): fkb-1
* Saccharomyces cerevisiae (budding yeast): FPR2
* Arabidopsis thaliana (thale cress): FKBP15-1, FKBP15-2
* Rattus norvegicus (rat): Fkbp2
* Danio rerio (zebrafish): fkbp2
* Oryza sativa japonica (Japanese rice): 4324328, 9269317

Cross-references:
* GO: 0005528

References:
* Padilla PI et al. Interaction of FK506-binding protein 13 with brefeldin A-inhibited guanine nucleotide-exchange protein 1 (BIG1): effects of FK506. Proc Natl Acad Sci U S A 100:2322-7 (2003) doi:10.1073/pnas.2628047100
* Jin YJ et al. Molecular cloning of a membrane-associated human FK506- and rapamycin-binding protein, FKBP-13. Proc Natl Acad Sci U S A 88:6677-81 (1991) PMID:1713687
